Circadian and Immunity Cycle Talk in Cancer Destination: From Biological Aspects to In Silico Analysis
Circadian and Immunity Cycle Talk in Cancer Destination: From Biological Aspects to In Silico Analysis. Mina Mirian, et al. Cancers (Basel). 2022 Mar;14(6):1578. PMC8945968, F1

Intracellular circadian cycle pathway. The accumulating PER and CRY proteins bind to CLOCK/BMAL1 and switch them from an activated state to an inhibited state, blocking the transcriptional activity of downstream genes. ROR/REV-ERB regulates the main feedback loop by acting on RORE.
